Organism: Bacillus subtilis 168
Source: SubtiWiki

Genes in order:
1. glgB (BSU_30980): 1,4-alpha-glucan branching enzyme
2. glgC (BSU_30970): glucose-1-phosphate adenylyltransferase
3. glgD (BSU_30960): glucose-1-phosphate adenylyltransferase
4. glgA (BSU_30950): glycogen synthase (ADPGlc)
5. glgP (BSU_30940): glycogen phosphorylase

Sigma factor: sigE

Operon: glgB to glgP operon
